Molecular mechanisms of NLRC5 regulation of NFKB and type I IFN pathways and MHC I gene expression
New insights into the structure domain and function of NLR family CARD domain containing 5. Haiqing Zhu, et al. Cell Commun Signal. 2025;23(NA). PMC11755879, F1

Molecular mechanisms of NLRC5 regulation of NF-κB and type I IFN pathways and MHC I gene expression. Role of NLRC5 in regulating host defence in MHC I-related antigen presentation. After binding to corresponding receptor, IFN-γ activates transcription factor STAT1 through phosphorylation, induces nuclear localisation of STAT1, binds to corresponding site, and induces transcription of NLRC5 and IFN regulatory factor 1 (IRF1). IRF1 binds to the interferon-stimulated response element (ISRE) on MHC I genes. NLRC5 enters nucleus through nuclear localisation signals and binds to MHC transcription factors (RFX component RFXANK) in promoter region of class I genes to induce expression of MHC I genes, ultimately activating antigen-specific CD8 + T cells. NLRC5 negatively regulates NF-κB pathway. LPS or other inflammatory factors are recognised by toll-like receptors to activate NF-κB pathway. NLRC5 inhibits NF-κB pathway by interacting with IKKα/IKKβ subunits, blocking their phosphorylation and NEMO binding. The ubiquitin–proteasome mechanism induces IκB degradation, resulting in transfer of free NF-κ B from cytoplasm to nucleus, and regulates transcription of downstream target genes through its activation. NLRC5 regulates type I IFN expression. NLRC5 inhibits type I IFN transcription and its mediated signalling pathway by reciprocally inhibiting phosphorylation of IRF3 with RIG-I/MDA5

Automatic matches of the figure's words to Homo sapiens gene names (unchecked): JAK1, JAK2, NLRC5, MAVS, STAT1, TBK1, IRF3, IRF1, RFXANK
